The role of SUMO in kidney fibrosis
Deciphering the SUMO code in the kidney. Zhen Yang, et al. J Cell Mol Med. 2019 Feb;23(2):711-719. PMC6349152, F1

The role of SUMO in kidney fibrosis. SUMO may be involved in the progression of kidney diseases via at least three pathways: the SUMOylation of the set of TGF‐β signalling (Smad3, Smad4 and TGFβR1), the SUMOylation of the set of HIF‐1α pathway (HIF‐1α, VHL and PHD), and the competitive processes of the Metabolism (Glucose, FAO and TCA) and subsequently stimulates inflammatory factor, activates fibroblast, facilitates tubular EMT, forms metabolic handicap, and induces apoptosis, which finally leads to the kidney fibrosis

Text mining of the figure suggests these Homo sapiens genes: VHL, SMAD4, SMAD3, TGFBR1
